bZIP transcription factor complex, BATF-BATF3
Organism: Homo sapiens
Complex Portal accession: CPX-7018
Also called: BATF3-BATF transcription factor complex
Assembly: Heterodimer

Transcription factor complex which binds to a specific DNA consensus sequence to regulate transcription. The DNA recognition sequence depends on the composition of the bZIP dimer with the complex either binding to the preferred region of one of the partners or to a novel bZIP cognate site.

Properties: Dimerization is mediated by the basic leucine-zipper (bZIP) 60-80 amino acid domain, consisting of a highly conserved DNA binding basic region and a more diversified leucine zipper dimerization region. The latter domain adopts an alpha helical structure where leucine, or leucine-like, side chains line up on the same side of the helix and interact with the alpha helix of the leucine zipper of the other family member to enable dimer formation. DNA binding specificity appears to be linked to low-affinity binding sites which guide transcription factors to their cognate target sites.

Gene Ontology: regulation of transcription by RNA polymerase II (GO:0006357); nucleus (GO:0005634); RNA polymerase II transcription regulatory region sequence-specific DNA binding (GO:0000977); DNA-binding transcription factor activity, RNA polymerase II-specific (GO:0000981); RNA polymerase II transcription regulator complex (GO:0090575)

Components:
BATF (Basic leucine zipper transcriptional factor ATF-like, UniProt Q16520), 1 copy
BATF3 (Basic leucine zipper transcriptional factor ATF-like 3, UniProt Q9NR55), 1 copy

Evidence: physical interaction evidence used in manual assertion (ECO:0000353); intact:EBI-26589644
References: PMID 28186491, PMID 23661758